De novo pyrimidine deoxyribonucleotide biosynthesis

Organism: multiple species (generic pathway)
Source: PANTHER Pathway P02739

The de novo biosynthesis of pyrimidine deoxyribonucleotides, the monomeric units of DNA.
Website=www.biocyc.org/Ecoli/Pathways/
Reference: Voet and Voet (textbook) Biochemistry

Steps (the source gives no order; links and order are inferred where one step's product is used by another):

(1) State transition
CDP + RSH => dCDP + RSSR
Catalyst: CDP Reductase
Where:
  CDP Reductase: family of Homo sapiens RRM2B, RRM2, RRM1; Anopheles gambiae AGAP010198, 1270247; Aquifex aeolicus VF5 nrdA, nrdB; Arabidopsis thaliana RNR1, RNR2A; Aspergillus nidulans FGSC A4 ANIA_00067; Bacillus subtilis subsp. subtilis str. 168 nrdE, nrdF, yosP, nrdEB; Bos taurus RRM2B, RRM1, RRM2; Caenorhabditis briggsae A0AAE9EQ07; Caenorhabditis elegans rnr-2, rnr-1; Candida albicans SC5314 RNR1; Canis lupus familiaris RRM1; Chlamydia trachomatis D/UW-3/CX nrdB, nrdA; Danio rerio rrm1, rrm2; Deinococcus radiodurans R1 = ATCC 13939 = DSM 20539 DR_B0108, DR_2374, DR_B0109; Dictyostelium discoideum rnrB-1; Drosophila melanogaster RnrS, RnrL; Escherichia coli K-12 nrdF, nrdE, nrdA, nrdB; Fusobacterium nucleatum subsp. nucleatum ATCC 25586 C7Y58_01715, C7Y58_01710; Gallus gallus RRM1; Halobacterium salinarum NRC-1 nrdA, nrdB1, nrdB2; Macaca mulatta RRM2B, RRM1; Methanosarcina acetivorans C2A nrd; Monodelphis domestica RRM2B, F7A4H4, F7GGT3; Mus musculus Rrm1, Rrm2b, Rrm2; Mycobacterium tuberculosis H37Rv nrdE, nrdF1, nrdZ, nrdF2; Neurospora crassa OR74A rnr-2, rnr-1; Ornithorhynchus anatinus RRM1; Oryza sativa Japonica Group A0A0P0WTF8; Pan troglodytes RRM1, RRM2B; Plasmodium falciparum 3D7 PF3D7_1437200, PF3D7_1405600; Pseudomonas aeruginosa PAO1 nrdJa, nrdA, nrdB; Pyrobaculum aerophilum str. IM2 PAE3155; Rattus norvegicus Rrm2; Saccharolobus solfataricus P2 nrd; Saccharomyces cerevisiae S288C RNR1, RNR3, RNR4, RNR2; Schizosaccharomyces pombe 972h- cdc22, suc22; Streptomyces coelicolor A3(2) nrdJ, nrdM, nrdL; Synechocystis sp. PCC 6803 substr. Kazusa slr0591, nrdA; Thermotoga maritima MSB8 TM_0118; Trypanosoma brucei brucei TREU927 Tb11.02.5720, Tb11.v4.0006, Tb11.v4.0005, Tb11.v4.0007, Tb11.v4.0004
Followed by: step 2

(2) State transition
ATP + dCDP => dCTP + ADP
Catalyst: dCDP kinase
Where:
  dCDP kinase: family of Homo sapiens NME1, NME4, NME2, NME3, DSCAML1; Anopheles gambiae 1269986; Aquifex aeolicus VF5 ndk; Arabidopsis thaliana NDK4, NDPK3, NDPK2, NDK1; Aspergillus nidulans FGSC A4 swoH; Bacillus subtilis subsp. subtilis str. 168 ndk; Bos taurus NME3; Caenorhabditis elegans ndk-1; Canis lupus familiaris DSCAML1; Chlamydia trachomatis D/UW-3/CX ndk; Danio rerio nme2b.2, nme3; Dictyostelium discoideum ndkC-1, ndkM; Drosophila melanogaster awd; Halobacterium salinarum NRC-1 ndk; Leishmania major A0ACM8PYU0; Macaca mulatta NME3; Methanocaldococcus jannaschii DSM 2661 ndk; Methanosarcina acetivorans C2A ndk; Mus musculus Nme2, Dscaml1, Nme1, Nme4, Nme3; Mycobacterium tuberculosis H37Rv ndkA; Neurospora crassa OR74A ndk-1; Ornithorhynchus anatinus NME1; Oryza sativa Japonica Group NDKR, Os10g0563700; Pan troglodytes H2Q705, NME3, DSCAML1; Pseudomonas aeruginosa PAO1 ndk; Rattus norvegicus Nme1, Nme2, Dscaml1, Nme3; Saccharolobus solfataricus P2 ndk; Saccharomyces cerevisiae S288C YNK1; Schizosaccharomyces pombe 972h- ndk1; Streptomyces coelicolor A3(2) ndk; Synechocystis sp. PCC 6803 substr. Kazusa ndk; Trypanosoma brucei brucei TREU927 Tb11.01.7800
Followed by: step 3

(3) State transition
H2O + dCTP => NH3 + dUTP
Catalyst: dCTP deaminase
Where:
  dCTP deaminase: family of Homo sapiens ADAT2; Aquifex aeolicus VF5 tadA; Arabidopsis thaliana TADA; Bacillus subtilis subsp. subtilis str. 168 guaD, tadA; Bos taurus ADAT2; Bradyrhizobium diazoefficiens USDA 110 tadA; Caenorhabditis briggsae A0AAE9IRZ5; Caenorhabditis elegans gda-1, JC8.4, gda-2; Chlamydia trachomatis D/UW-3/CX yfhC; Deinococcus radiodurans R1 = ATCC 13939 = DSM 20539 tilS; Dictyostelium discoideum DDB_G0293580; Drosophila melanogaster CG5292; Escherichia coli K-12 dcd, tadA; Gloeobacter violaceus PCC 7421 gll3510; Macaca mulatta ADAT2; Methanocaldococcus jannaschii DSM 2661 dcd; Methanosarcina acetivorans C2A MA_3407; Mus musculus Adat2; Mycobacterium tuberculosis H37Rv tadA; Pan troglodytes ADAT2; Saccharomyces cerevisiae S288C TAD2; Schizosaccharomyces pombe 972h- tad2; Streptomyces coelicolor A3(2) tadA, SCO4974; Synechocystis sp. PCC 6803 substr. Kazusa tadA
Followed by: step 7

(4) State transition
UDP + RSH => dUDP + RSSR
Catalyst: UDP reductase
Where:
  UDP reductase: family of Homo sapiens RRM2B, RRM2, RRM1; Anopheles gambiae AGAP010198, 1270247; Aquifex aeolicus VF5 nrdA, nrdB; Arabidopsis thaliana RNR1, RNR2A; Aspergillus nidulans FGSC A4 ANIA_00067; Bacillus subtilis subsp. subtilis str. 168 nrdE, nrdF, yosP, nrdEB; Bos taurus RRM2B, RRM1, RRM2; Caenorhabditis briggsae A0AAE9EQ07; Caenorhabditis elegans rnr-2, rnr-1; Candida albicans SC5314 RNR1; Canis lupus familiaris RRM1; Chlamydia trachomatis D/UW-3/CX nrdB, nrdA; Danio rerio rrm1, rrm2; Deinococcus radiodurans R1 = ATCC 13939 = DSM 20539 DR_B0108, DR_2374, DR_B0109; Dictyostelium discoideum rnrB-1; Drosophila melanogaster RnrS, RnrL; Escherichia coli K-12 nrdF, nrdE, nrdA, nrdB; Fusobacterium nucleatum subsp. nucleatum ATCC 25586 C7Y58_01715, C7Y58_01710; Gallus gallus RRM1; Halobacterium salinarum NRC-1 nrdA, nrdB1, nrdB2; Macaca mulatta RRM2B, RRM1; Methanosarcina acetivorans C2A nrd; Monodelphis domestica RRM2B, F7A4H4, F7GGT3; Mus musculus Rrm1, Rrm2b, Rrm2; Mycobacterium tuberculosis H37Rv nrdE, nrdF1, nrdZ, nrdF2; Neurospora crassa OR74A rnr-2, rnr-1; Ornithorhynchus anatinus RRM1; Oryza sativa Japonica Group A0A0P0WTF8; Pan troglodytes RRM1, RRM2B; Plasmodium falciparum 3D7 PF3D7_1437200, PF3D7_1405600; Pseudomonas aeruginosa PAO1 nrdJa, nrdA, nrdB; Pyrobaculum aerophilum str. IM2 PAE3155; Rattus norvegicus Rrm2; Saccharolobus solfataricus P2 nrd; Saccharomyces cerevisiae S288C RNR1, RNR3, RNR4, RNR2; Schizosaccharomyces pombe 972h- cdc22, suc22; Streptomyces coelicolor A3(2) nrdJ, nrdM, nrdL; Synechocystis sp. PCC 6803 substr. Kazusa slr0591, nrdA; Thermotoga maritima MSB8 TM_0118; Trypanosoma brucei brucei TREU927 Tb11.02.5720, Tb11.v4.0006, Tb11.v4.0005, Tb11.v4.0007, Tb11.v4.0004
Followed by: step 5

(5) State transition
dUDP + ATP => dUTP + ADP
Catalyst: dUDP kinase
Where:
  dUDP kinase: family of Homo sapiens NME1, NME4, NME2, NME3, DSCAML1; Anopheles gambiae 1269986; Arabidopsis thaliana NDK4, NDPK3, NDPK2, NDK1; Aspergillus nidulans FGSC A4 swoH; Bacillus subtilis subsp. subtilis str. 168 ndk; Bos taurus NME3; Caenorhabditis elegans ndk-1; Canis lupus familiaris DSCAML1; Chlamydia trachomatis D/UW-3/CX ndk; Danio rerio nme2b.2, nme3; Dictyostelium discoideum ndkC-1, ndkM; Drosophila melanogaster awd; Halobacterium salinarum NRC-1 ndk; Leishmania major A0ACM8PYU0; Macaca mulatta NME3; Methanocaldococcus jannaschii DSM 2661 ndk; Methanosarcina acetivorans C2A ndk; Mus musculus Nme2, Dscaml1, Nme1, Nme4, Nme3; Mycobacterium tuberculosis H37Rv ndkA; Neurospora crassa OR74A ndk-1; Ornithorhynchus anatinus NME1; Oryza sativa Japonica Group NDKR, Os10g0563700; Pan troglodytes H2Q705, NME3, DSCAML1; Pseudomonas aeruginosa PAO1 ndk; Rattus norvegicus Nme1, Nme2, Dscaml1, Nme3; Saccharolobus solfataricus P2 ndk; Saccharomyces cerevisiae S288C YNK1; Schizosaccharomyces pombe 972h- ndk1; Streptomyces coelicolor A3(2) ndk; Synechocystis sp. PCC 6803 substr. Kazusa ndk; Trypanosoma brucei brucei TREU927 Tb11.01.7800
Followed by: step 7

(6) State transition
Reduced Flavodoxin + UTP => H2O + dUTP + Oxidized Flavodoxin
Catalyst: Ribonucleoside triphosphate Reductase
Where:
  Ribonucleoside triphosphate Reductase: family of Bacteroides thetaiotaomicron VPI-5482 BT_1998; Fusobacterium nucleatum subsp. nucleatum ATCC 25586 C7Y58_04605; Methanosarcina acetivorans C2A nrdD; Thermotoga maritima MSB8 TM_0385
Followed by: step 7

(7) State transition
H2O + dUTP => PPi + dUMP
Catalyst: dUTP pyrophosphatase
Where:
  dUTP pyrophosphatase: family of Homo sapiens DUT; Aquifex aeolicus VF5 dut; Arabidopsis thaliana DUT; Bradyrhizobium diazoefficiens USDA 110 dut; Caenorhabditis elegans dut-1; Candida albicans SC5314 DUT1; Chlamydia trachomatis D/UW-3/CX dut; Drosophila melanogaster dUTPase; Escherichia coli K-12 dut; Fusobacterium nucleatum subsp. nucleatum ATCC 25586 dut; Gallus gallus DUT; Macaca mulatta DUT; Mus musculus Dut; Mycobacterium tuberculosis H37Rv dut; Pseudomonas aeruginosa PAO1 dut; Rattus norvegicus Dut; Saccharomyces cerevisiae S288C DUT1; Schizosaccharomyces pombe 972h- SPAC644.05c; Streptomyces coelicolor A3(2) dut
Followed by: step 8

(8) State transition
5,10-CH2-THF + dUMP => dTMP + 7,8-DHF
Catalyst: Thymidylate synthase
Where:
  Thymidylate synthase: family of Homo sapiens TYMS; Anopheles gambiae 1272582; Arabidopsis thaliana DRTS3, THY-1; Bacillus subtilis subsp. subtilis str. 168 thyA1, thyA2; Caenorhabditis elegans tyms-1; Candida albicans SC5314 TMP1; Cryptococcus deneoformans JEC21 TMP1; Danio rerio tyms; Deinococcus radiodurans R1 = ATCC 13939 = DSM 20539 thyA; Drosophila melanogaster Ts; Escherichia coli K-12 thyA; Fusobacterium nucleatum subsp. nucleatum ATCC 25586 thyA; Leishmania major LmjF06.0860; Macaca mulatta TYMS; Mus musculus Tyms; Mycobacterium tuberculosis H37Rv thyA; Plasmodium falciparum 3D7 Q8I1R6; Pseudomonas aeruginosa PAO1 thyA; Rattus norvegicus Tyms; Saccharomyces cerevisiae S288C CDC21; Schizosaccharomyces pombe 972h- SPAC15E1.04; Trypanosoma brucei brucei TREU927 Tb07.10C21.550
Followed by: step 9

(9) State transition
ATP + dTMP => ADP + dTDP
Catalyst: dTMP kinase
Where:
  dTMP kinase: family of Homo sapiens DTYMK; Aquifex aeolicus VF5 tmk; Bacillus subtilis subsp. subtilis str. 168 tmk; Caenorhabditis elegans dtmk-1; Chlamydia trachomatis D/UW-3/CX tmk; Deinococcus radiodurans R1 = ATCC 13939 = DSM 20539 tmk; Drosophila melanogaster CG5757; Escherichia coli K-12 tmk; Halobacterium salinarum NRC-1 tmk; Macaca mulatta DTYMK; Methanocaldococcus jannaschii DSM 2661 tmk; Methanosarcina acetivorans C2A tmk; Mus musculus Dtymk; Neurospora crassa OR74A NCU07773; Pan troglodytes DTYMK; Pseudomonas aeruginosa PAO1 tmk; Pyrobaculum aerophilum str. IM2 tmk; Rattus norvegicus Dtymk; Saccharolobus solfataricus P2 tmk1; Saccharomyces cerevisiae S288C CDC8; Schizosaccharomyces pombe 972h- tmp1; Streptomyces coelicolor A3(2) tmk; Synechocystis sp. PCC 6803 substr. Kazusa tmk; Thermotoga maritima MSB8 tmk
Followed by: step 10

(10) State transition
ATP + dTDP => TTP + ADP
Catalyst: dTDP kinase
Where:
  dTDP kinase: family of Homo sapiens NME1, NME4, NME2, NME3, DSCAML1; Anopheles gambiae 1269986; Arabidopsis thaliana NDK4, NDPK3, NDPK2, NDK1; Aspergillus nidulans FGSC A4 swoH; Bacillus subtilis subsp. subtilis str. 168 ndk; Bos taurus NME3; Caenorhabditis elegans ndk-1; Canis lupus familiaris DSCAML1; Chlamydia trachomatis D/UW-3/CX ndk; Danio rerio nme2b.2, nme3; Dictyostelium discoideum ndkC-1, ndkM; Drosophila melanogaster awd; Halobacterium salinarum NRC-1 ndk; Leishmania major A0ACM8PYU0; Macaca mulatta NME3; Methanocaldococcus jannaschii DSM 2661 ndk; Methanosarcina acetivorans C2A ndk; Mus musculus Nme2, Dscaml1, Nme1, Nme4, Nme3; Mycobacterium tuberculosis H37Rv ndkA; Neurospora crassa OR74A ndk-1; Ornithorhynchus anatinus NME1; Oryza sativa Japonica Group NDKR, Os10g0563700; Pan troglodytes H2Q705, NME3, DSCAML1; Pseudomonas aeruginosa PAO1 ndk; Rattus norvegicus Nme1, Nme2, Dscaml1, Nme3; Saccharolobus solfataricus P2 ndk; Saccharomyces cerevisiae S288C YNK1; Schizosaccharomyces pombe 972h- ndk1; Streptomyces coelicolor A3(2) ndk; Synechocystis sp. PCC 6803 substr. Kazusa ndk; Trypanosoma brucei brucei TREU927 Tb11.01.7800

Members (12): ADAT2, DSCAML1, DTYMK, DUT, NME1, NME2, NME3, NME4, RRM1, RRM2, RRM2B, TYMS